SNR40 (SGD:S000007304)
GO-CAM causal activity model. Organism: Saccharomyces cerevisiae S288C.

Annotated activities:
- SNR40 acts in rRNA methylation [match to sequence model: PMID 10024243]
- SNR40 acts in snoRNA guided rRNA 2'-O-methylation [direct assay: PMID 25653162]
- SNR40 has rRNA 2'-O-ribose methylation guide activity [mutant phenotype: PMID 10024243]
Other statements:
- SNR40 (located in nucleolus) [curator inference: PMID 10024243]
- SNR40 (part of box C/D methylation guide snoRNP complex) [curator inference: PMID 8674114]